MNXR103390: Exchange reaction for ubiquinol

Reaction: ubiquinol-10 [side 1] = ubiquinol-10 [side 2]
Mass and charge balanced. Transport between compartments.
Compounds:
- ubiquinol-10 (MNXM1108515; chebi:64183), C59H92O4, charge 0, SMILES COC1=C(O)C(C)=C(C/C=C(\C)CC/C=C(\C)CC/C=C(\C)CC/C=C(\C)CC/C=C(\C)CC/C=C(\C)CC/C=C(\C)CC/C=C(\C)CC/C=C(\C)CCC=C(C)C)C(O)=C1OC

The same reaction in each source database:
- BiGG EX_q10h2_e (Exchange reaction for ubiquinol): Ubiquinol-10 [model boundary] = Ubiquinol-10 [extracellular]
- BiGG Q10H2e (Transport of ubiquinol into lymph): Ubiquinol-10 [extracellular] = Ubiquinol-10 [cytosol]
- BiGG q10h2tc (Transport of ubiquinol into cytosol): Ubiquinol-10 [cytosol] = Ubiquinol-10 [mitochondrion]
- VMH Q10H2e: Ubiquinol-10 [cytosol] => Ubiquinol-10 [extracellular]
- VMH q10h2tc: Ubiquinol-10 [mitochondrion] => Ubiquinol-10 [cytosol]
